Causal activity model. Organism: Mus musculus.

1. activity of Vps54 [mutant phenotype: PMID 16244655]
   part of: negative regulation of motor neuron apoptotic process [PMID 16244655]
2. activity of Vps54 [mutant phenotype: PMID 16244655]
   part of: spermatid differentiation [PMID 16244655]
3. activity of Vps54 [mutant phenotype: PMID 16244655]
   part of: in utero embryonic development [PMID 16244655]

Gene products: Vps54

Model: PMID:16244655 mouse